MNXR155572: Diacylglycerol Kinase(C16:0,C20:4)

Reaction: Diacylglycerol(plasmodium,C16:0,C20:4) + ATP = Phosphatidic acid(plasmodium,C16:0,C20:4) + ADP
Not balanced or not checked.

The same reaction in each source database:
- BiGG DAGK_16_0_20_4 (Diacylglycerol Kinase(C16:0,C20:4)): ADP C10H12N5O10P2 + H+ + Phosphatidic acid(plasmodium,C16:0,C20:4) = ATP C10H12N5O13P3 + Diacylglycerol(plasmodium,C16:0,C20:4)
